# cellulose degradation locus of Caldicellulosiruptor danielii (PUL0322)

Experimentally studied polysaccharide utilization locus (dbCAN-PUL).
Substrate: cellulose
Direction: degradation
Organism: Caldicellulosiruptor danielii
Genome: NZ_LACM01000001.1, 2094992-2154688
Loci: N913_RS14400-N913_RS10105 (Wai35_2039-Wai35_2061)
Evidence: liquid chromatography and mass spectrometry
PMID: 29475869
CAZyme families: CBM22|CBM22|GH10|CBM3|CBM3|GH5_1,CBM66|PL3_1,CBM66|PL9_1,GH10|CBM3|GH12|GH48,GH5_8|CBM3|CBM3|GH44,GH74|GH74|GH74|GH74|CBM3|CBM3|GH48,GH9|CBM3|CBM3|CBM3|GH48,GH9|CBM3|CBM3|CBM3|GH5_8,GT39,PL11|CBM3
Paper: Genus-Wide Assessment of Lignocellulose Utilization in the Extremely Thermophilic Genus Caldicellulosiruptor by Genomic, Pangenomic, and Metagenomic Analyses. 29475869, Appl Environ Microbiol. 2018 Apr 16;84(9):e02694-17. doi: 10.1128/AEM.02694-17. Print 2018 May 1.

Metagenomic data from Obsidian Pool (Yellowstone National Park, USA) and 13 genome sequences were used to reassess genus-wide biodiversity for the extremely thermophilic Caldicellulosiruptor The updated core genome contains 1,401 ortholog groups (average genome size for 13 species = 2,516 genes). The pangenome, which remains open with a revised total of 3,493 ortholog groups, encodes a variety of multidomain glycoside hydrolases (GHs). These include three cellulases with GH48 domains that are colocated in the glucan degradation locus (GDL) and are specific determinants for microcrystalline cellulose utilization. Three recently sequenced species, Caldicellulosiruptor sp. strain Rt8.B8 (renamed here Caldicellulosiruptor morganii), Thermoanaerobacter cellulolyticus strain NA10 (renamed here Caldicellulosiruptor naganoensis), and Caldicellulosiruptor sp. strain Wai35.B1 (renamed here Caldicellulosiruptor danielii), degraded Avicel and lignocellulose (switchgrass). C. morganii was more efficient than Caldicellulosiruptor bescii in this regard and differed from the other 12 species examined, both based on genome content and organization and in the specific domain features of conserved GHs. Metagenomic analysis of lignocellulose-enriched samples from Obsidian Pool revealed limited new information on genus biodiversity. Enrichments yielded genomic signatures closely related to that of Caldicellulosiruptor obsidiansis, but there was also evidence for other thermophilic fermentative anaerobes (Caldanaerobacter, Fervidobacterium, Caloramator, and Clostridium). One enrichment, containing 89.8% Caldicellulosiruptor and 9.7% Caloramator, had a capacity for switchgrass solubilization comparable to that of C. bescii These results refine the known biodiversity of Caldicellulosiruptor and indicate that microcrystalline cellulose degradation at temperatures above 70 degrees C, based on current information, is limited to certain members of this genus that produce GH48 domain-containing enzymes.IMPORTANCE The genus Caldicellulosiruptor contains the most thermophilic bacteria capable of lignocellulose deconstruction, which are promising candidates for consolidated bioprocessing for the production of biofuels and bio-based chemicals. The focus here is on the extant capability of this genus for plant biomass degradation and the extent to which this can be inferred from the core and pangenomes, based on analysis of 13 species and metagenomic sequence information from environmental samples. Key to microcrystalline hydrolysis is the content of the glucan degradation locus (GDL), a set of genes encoding glycoside hydrolases (GHs), several of which have GH48 and family 3 carbohydrate binding module domains, that function as primary cellulases. Resolving the relationship between the GDL and lignocellulose degradation will inform efforts to identify more prolific members of the genus and to develop metabolic engineering strategies to improve this characteristic.

Genes in order:

N913_RS14400, 1-2529 (-): CAZyme, PL11 + CBM3
N913_RS10015, 2719-4074 (-): CAZyme, CBM66 + PL3_1
N913_RS10020, 4174-6147 (-): CAZyme, CBM66 + PL9_1
N913_RS10025, 6247-8220 (-): CAZyme, CBM66 + PL9_1
N913_RS10030, 8320-10293 (-): CAZyme, CBM66 + PL9_1
N913_RS10040, 12512-14881 (-): transcription factor, HTH_AraC,HTH_AraC,DBD-SUPERFAMILY + 0035607,DBD-SUPERFAMILY + 0035607
N913_RS10045, 15268-20862 (-): CAZyme, GH74 + GH74 + GH74 + GH74 + CBM3 + CBM3 + GH48
N913_RS10050, 21135-22157 (-): peptidylprolyl isomerase
N913_RS10055, 22223-23749 (-): WG repeat-containing protein
N913_RS10060, 23805-25250 (-): hypothetical protein
N913_RS10065, 25290-26987 (-): CAZyme, GT39
N913_RS10070, 27244-31419 (-): CAZyme, GH9 + CBM3 + CBM3 + CBM3 + GH5_8
N913_RS10075, 31662-36446 (-): CAZyme, CBM22 + CBM22 + GH10 + CBM3 + CBM3 + GH5_1
N913_RS10080, 36630-41165 (-): CAZyme, GH10 + CBM3 + GH12 + GH48
N913_RS10085, 41751-45662 (-): CAZyme, GH5_8 + CBM3 + CBM3 + GH44
N913_RS10090, 45817-51048 (-): CAZyme, GH9 + CBM3 + CBM3 + CBM3 + GH48
N913_RS10095, 52767-53690 (-): NHL repeat-containing protein
N913_RS10100, 55379-57328 (-): hypothetical protein
N913_RS10105, 57769-59697 (-): hypothetical protein